Increased, DNA damage and mutation leads to Genomic instability
Key event relationship 2417, AOP-Wiki
Upstream event: Increased, DNA damage and mutation
Downstream event: Genomic instability

Part of:
- Frustrated phagocytosis leads to malignant mesothelioma (AOP 409)